Organisms with evidence: Saccharomyces cerevisiae, Saccharomyces cerevisiae S288C
Source: MetaCyc

Steps:
1. dioleoyl phosphatidate + H2O => 1-oleoyl-sn-glycerol 3-phosphate + oleate + H+ (EC 3.1.1.4)
   enzyme: phospholipase A2, gene not recorded
   follows step 2
2. oleoyl-CoA + 1-oleoyl-sn-glycerol 3-phosphate => dioleoyl phosphatidate + coenzyme A (EC 2.3.1.51)
   enzyme: oleoyl-CoA: lysophosphatidate acyltransferase [Saccharomyces cerevisiae], encoded by TGL4 (YKR089C); inhibited by Triton X-100, Zn2+, Cu2+
   enzyme: oleoyl-CoA: lysophosphatidate acyltransferase [Saccharomyces cerevisiae], encoded by LOA1 (YPR139C)
   enzyme: oleoyl-CoA:lysophosphatidate acyltransferase [Saccharomyces cerevisiae], encoded by SLC1 (YDL052C); activated by a 2,3,4-saturated 2-lysophosphatidate, Mg2+
   enzyme: acyl-CoA:lyso-phosphatidate acyltransferase [Saccharomyces cerevisiae], encoded by ALE1 (YOR175C); inhibited by Zn2+
   enzyme: oleoyl-CoA:lysophosphatidate acyltransferase [Saccharomyces cerevisiae], encoded by TGL5 (YOR081C); inhibited by Triton X-100, Zn2+, Cu2+
   enzyme: oleoyl-CoA:lysophosphatidate acyltransferase [Saccharomyces cerevisiae], encoded by ALE1 (A9EDP4)

Genes (5): TGL4, LOA1, SLC1, ALE1, TGL5

Pathway name: phospholipid remodeling (phosphatidate, yeast)

Identifier: PWY-7417
Pathway class: Phospholipid Biosynthesis
Linked pathways: dioleoyl phosphatidate -> phosphatidate biosynthesis (yeast) -> diacylglycerol and triacylglycerol biosynthesis
Expected taxonomic range: Eukaryota
